# RNA-editing ligase
KEGG ortholog K01973
Symbol: REL1_2
EC: 6.5.1.3

## Functional classification
* KEGG Orthology (KO) > Not Included in Pathway or Brite > Unclassified: metabolism > Enzymes with EC numbers
* Enzymes > 6. Ligases > 6.5  Forming phosphoric-ester bonds > 6.5.1  Ligases that form phosphoric-ester bonds (only sub-subclass identified to date) > 6.5.1.3  RNA ligase (ATP)

## Cross-references
* GO: 0003972

## References
* Schnaufer A et al. An RNA ligase essential for RNA editing and survival of the bloodstream form of Trypanosoma brucei. Science 291:2159-62 (2001) PMID:11251122
